PCSK2 (Homo sapiens): relations recorded in Comparative Toxicogenomics Database
Gene-to-gene relations here were derived automatically, often by joining two papers through a shared chemical. They need not mean that one gene acts on the other.

PCSK2 is affected by 3,3',5-triiodo-L-thyronine [PMID 15585599]; 4,4'-sulfonyldiphenol [PMID 31601247]; 4-(N-nitrosomethylamino)-1-(3-pyridyl)butan-1-one [PMID 20146248]; 4-hydroxynon-2-enal [PMID 12419474]; 9-cis-retinoic acid [PMID 15585599]; CGP 52608 [PMID 28238834]; N(alpha)-methyl-L-tryptophan [PMID 31054353]; Resveratrol [PMID 23557933]; aflatoxin B1 [PMID 27153756]; arsenite(3-) [PMID 23974009]; benzo[a]pyrene [PMID 20146248, 27901495, 30157460]; bisphenol A [PMID 31601247]; cocaine [PMID 12629581]; copper(II) sulfate [PMID 19549813]; entinostat [PMID 27188386]; nickel atom [PMID 25583101]; thimerosal [PMID 27188386]; triclosan [PMID 30510588].
PCSK2 is in a complex with RORA.